A biosynthetic gene cluster
Organism: Actinobacillus pleuropneumoniae serovar 6 str. Femo (NCBI taxon 754256)
Biosynthetic class: saccharide
Locus: AY534316.1
Annotation: completeness unknown, quality questionable.

Genes, in cluster order
- cpx6D (AAT06392.1): Cpx6D. predicted role: transport; domains Poly_export
- cps6A (AAT06393.1): Cpx6A
- cps6B (AAT06394.1): Cps6B. predicted role: biosynthetic, additional; domains CTP_transf_like
- cps6C (AAT06395.1): Cpx6C
- cps6D (AAT06396.1): Cps6D. predicted role: biosynthetic, additional; domains Glycos_transf_1
- cps6E (AAT06397.1): Cps6E. predicted role: biosynthetic, additional; domains Glycos_transf_2

References: PMID 18215476

This cluster makes capsular polysaccharide (MIBiG BGC0000752).

Compounds
- capsular polysaccharide: C15H29O16P, 496.1193 Da; SMILES CCCO[C@@H]1C([C@]([C@H]([C@H](O1)CO)O[C@H]2[C@@H]([C@H]([C@H]([C@H](O2)CO)O)O)O)(O)OP(=O)(O)O)(O)O; database ids pubchem:195740